(3S)-linalool biosynthesis

Organisms with evidence: Saccharomyces cerevisiae, Homo sapiens, Hevea brasiliensis, Penicillium aethiopicum, Arabidopsis thaliana, Methanothermobacter marburgensis str. Marburg, Mentha x piperita, Capsicum annuum, Artemisia annua, Escherichia coli str. K-12 substr. MG1655, Ips pini, Clarkia breweri, Aspergillus stellatus, Selaginella moellendorffii, Picea abies
Source: MetaCyc

Reactions in order:
1. prenyl diphosphate + isopentenyl diphosphate => geranyl diphosphate + diphosphate (EC 2.5.1.1; GPPSYN-RXN)
   enzyme: dimethylallyltransferase [Saccharomyces cerevisiae], encoded by FPP1 (YJL167W); located in cytoplasm
   enzyme: dimethylallyltransferase [Homo sapiens], encoded by FDPS (P14324); cofactors: Mg2+
   enzyme: geranyl pyrophosphate synthase [Hevea brasiliensis], encoded by hbgg (Q94ID7)
   enzyme: geranyl diphosphate synthase [Penicillium aethiopicum], encoded by VrtD (D7PHZ5)
   enzyme: geranylpyrophosphate synthase [Arabidopsis thaliana], encoded by GPPS (At2g34630); located in chloroplast
   enzyme: dimethylallyltranstransferase [Methanothermobacter marburgensis], encoded by idsA (MTBMA_c05390); activated by Mn2+ (allosteric), Mg2+ (allosteric)
   enzyme: geranyl pyrophosphate synthase [Mentha x piperita], encoded by GPPS-lsu (Q9SBR3) + GPPS-ssu (Q9SBR4); inhibited by zoledronate (competitive), pamidronate, minodronate (competitive), alendronate, herbicide 14A, risedronate
   enzyme: geranyl diphosphate synthase, gene not recorded (protein GPPS.SSU + GPPS.LSU)
   enzyme: geranyl diphosphate synthase, gene not recorded (protein stellata-2,6,19-triene synthase); cofactors: Mg2+
   enzyme: geranyl pyrophosphate synthase [Capsicum annuum], encoded by GGPPS (P80042)
   enzyme: dimethylallyltransferase [Homo sapiens], encoded by GGPS1 (O95749)
   enzyme: dimethylallyltranstransferase [Artemisia annua], encoded by FPS1 (CTI12_AA043570)
   enzyme: dimethylallyltranstransferase [Arabidopsis thaliana], encoded by FPS1 (At5g47770)
   enzyme: geranyl diphosphate synthase [Escherichia coli], encoded by ispA (b0421); cofactors: Mg2+; inhibited by iodoacetamide; located in cytosol
   enzyme: geranyl diphosphate synthase [Ips pini], encoded by GPPS (Q58GE8)
   enzyme: geranyl diphosphate synthase [Clarkia breweri], encoded by GPPS.LSU, GPPS.SSU
   enzyme: geranyl diphosphate synthase [Aspergillus stellatus], encoded by Stl-SS
2. geranyl diphosphate + H2O => (3S)-linalool + diphosphate (EC 4.2.3.25; 4.2.3.25-RXN)
   enzyme: (S)-linalool synthase [Clarkia breweri], encoded by Lis (Q96376)
   enzyme: (+)-linalool synthase [Selaginella moellendorffii], encoded by MTPSL22 (SELMODRAFT_413294)
   enzyme: (3S)-linalool synthase [Picea abies], encoded by TPS-Lin (Q675L2)

Genes (18): FPP1, FDPS, hbgg, VrtD, GPPS, idsA, GPPS-lsu, GPPS-ssu, GGPPS, GGPS1, FPS1, ispA, GPPS.LSU, GPPS.SSU, Stl-SS, Lis, MTPSL22, TPS-Lin

Identifier: PWY-7141
Synonyms: (S)-linalool biosynthesis; S-(+)-linalool biosynthesis
Pathway class: Aroma Compound Biosynthesis; Linalool Biosynthesis
Part of: superpathway of linalool biosynthesis
Linked pathways: prenyl diphosphate -> mevalonate pathway I (eukaryotes and bacteria)
Expected taxonomic range: Eukaryota
Expected taxonomic range: Eukaryota
Key reactions: (S)-linalool synthase
